sterol-4alpha-carboxylate 3-dehydrogenase (decarboxylating)
KEGG ortholog K07748
Symbol: NSDHL, ERG26
EC: 1.1.1.170

Reactions catalysed:
4alpha-Methylzymosterol-4-carboxylate + NADP+ <=> 3-Keto-4-methylzymosterol + NADPH + H+ + CO2 (R07494)
4alpha-Carboxy-5alpha-cholesta-8,24-dien-3beta-ol + NADP+ <=> Zymosterone + NADPH + H+ + CO2 (R12404)

Pathways:
Steroid biosynthesis (map00100)
Metabolic pathways (map01100)
Biosynthesis of secondary metabolites (map01110)

Modules:
Cholesterol biosynthesis, FPP => cholesterol (M00101)
Ergocalciferol biosynthesis, FPP => ergosterol/ergocalciferol (M00102)

Diseases:
Congenital hemidysplasia with ichthyosiform nevus and limb defects (CHILD) (H00496)
CK syndrome (H01917)

Functional classification:
Enzymes > 1. Oxidoreductases > 1.1  Acting on the CH-OH group of donors > 1.1.1  With NAD+ or NADP+ as acceptor > 1.1.1.170  3beta-hydroxysteroid-4alpha-carboxylate 3-dehydrogenase (decarboxylating)

Genes in model organisms:
Homo sapiens (human): NSDHL
Mus musculus (house mouse): Nsdhl
Saccharomyces cerevisiae (budding yeast): ERG26
Rattus norvegicus (rat): Nsdhl
Danio rerio (zebrafish): nsdhl
Schizosaccharomyces pombe (fission yeast): erg26

Cross-references:
COG: COG0451
GO: 0047012

References:
Brady DR et al. Mixed function oxidases in sterol metabolism. Source of reducing equivalents. J Biol Chem 255:10624-9 (1980) PMID:7430141
Gachotte D et al. Characterization of the Saccharomyces cerevisiae ERG26 gene encoding the C-3 sterol dehydrogenase (C-4 decarboxylase) involved in sterol biosynthesis. Proc Natl Acad Sci U S A 95:13794-9 (1998) PMID:9811880
